Organism: Agrobacterium fabrum (strain C58 / ATCC 33970) (Agrobacterium tumefaciens (strain C58))

Sub-pathway: iminoaspartate from L-aspartate (oxidase route)
Step 1 of 1: L-aspartate oxidase, gene nadB (Atu4097), UniProt Q8U8J4, EC 1.4.3.16
  L-aspartate + O2 => iminosuccinate + H2O2 [RHEA:25876]
  Cofactors: FAD
  Location: Cytoplasm
  Evidence for the pathway: by similarity

Sub-pathway: nicotinate D-ribonucleotide from nicotinate
Step 1 of 1: Nicotinate phosphoribosyltransferase, gene pncB (Atu0213), UniProt Q8UIS9, EC 6.3.4.21
  5-phospho-alpha-D-ribose 1-diphosphate + nicotinate + ATP + H2O = nicotinate beta-D-ribonucleotide + ADP + phosphate + diphosphate [RHEA:36163]
  Evidence for the pathway: by sequence model

Sub-pathway: deamido-NAD(+) from nicotinate D-ribonucleotide
Step 1 of 1: Probable nicotinate-nucleotide adenylyltransferase, gene nadD (Atu2778), UniProt Q8UBS2, EC 2.7.7.18
  nicotinate beta-D-ribonucleotide + ATP + H(+) = deamido-NAD(+) + diphosphate [RHEA:22860]
  Evidence for the pathway: by sequence model

Sub-pathway: quinolinate from iminoaspartate
Step 1 of 1: Quinolinate synthase, gene nadA (Atu4098), UniProt Q8U8J3, EC 2.5.1.72
  iminosuccinate + dihydroxyacetone phosphate => quinolinate + phosphate + 2 H2O + H(+) [RHEA:25888]
  Cofactors: [4Fe-4S] cluster
  Location: Cytoplasm
  Function: Catalyzes the condensation of iminoaspartate with dihydroxyacetone phosphate to form quinolinate.
  Evidence for the pathway: by sequence model

Pathway: NAD(+) biosynthesis (cofactor biosynthesis) in Agrobacterium fabrum (strain C58 / ATCC 33970) (Agrobacterium tumefaciens (strain C58)).
